Organism: Saccharomyces cerevisiae S288C

Components:
DER1 (Degradation in the endoplasmic reticulum protein 1, UniProt P38307)
USA1 (U1 SNP1-associating protein 1, UniProt Q03714)
UBX2 (UBX domain-containing protein 2, UniProt Q04228)
HRD3 (ERAD-associated E3 ubiquitin-protein ligase component HRD3, UniProt Q05787), 2 copies
HRD1 (ERAD-associated E3 ubiquitin-protein ligase HRD1, UniProt Q08109), 2 copies
YOS9 (Protein OS-9 homolog, UniProt Q99220)

EC: 6.3.2
PDB structures: 5V6P
Evidence: physical interaction evidence used in manual assertion (ECO:0000353); intact:EBI-981951
References: PMID 23028185

Complex: HRD1 E3 ubiquitin ligase complex
Complex Portal accession: CPX-3070
Also called: Hrd1p ubiquitin ligase complex; Ubiquitin ligase ERAD-L complex

Transmembrane E3 ubiquitin ligase complex involved in the endoplasmic reticulum-associated degradation (ERAD) pathway, directing misfolded proteins to proteasomal degradation. Required for ERAD-L, -M subpathways which degrade proteins with misfolded luminal or transmembrane domains, respectively. The HRD1 core complex acts together with the E2 ubiquitin conjugating enzymes Cue1-Ubc7 (CPX-2948) and UBC1 (P21734) and also the Cdc48p-Npl4p-Ufd1p AAA ATPase complex (CPX-2946).

Properties: Usa1 promotes Hrd1 oligomerization as well as its stability, which are required for retrotranslocation and also serves as an adaptor that recruits Der1 which is required for ERAD of both misfolded lumenal and membrane substrates. Hrd3 is required to stabilize Hrd1 because in its absence Hrd1 is rapidly degraded via a Usa1-dependent mechanism. In addition, together with Der1, Hrd3 may facilitate the delivery of substrates to Hrd1 for subsequent retrotranslocation.

Gene Ontology: Hrd1p ubiquitin ligase complex (GO:0000836); ubiquitin-protein transferase activity (GO:0004842); ERAD pathway (GO:0036503)